Caption: Cocaine causes transcription-dependent neuroplasticity in the reward pathway. (Brain top right): Cocaine alters the dynamics of numerou neurotransmitter systems in the mesocorticolimbic ‘reward pathway' of the brain, which includes the ventral tegmental area (VTA), nucleus accumbens (NAc), and prefrontal cortex (PFC). These brain regions are critical for reward, reinforcement, and higher cognitive functions. (Main panel): Cocaine indirectly enhances the levels of the neurotransmitter DA at the interface between VTA cells and NAc cells by binding to and blocking DAT (top left). The subsequent activation of D1- and D2-like DA receptors stimulates intracellular signaling cascades that direct TF binding to DNA, facilitating neuroplasticity in response to cocaine intake. (DNA inset): Nucleosomes are in equilibrium between transcriptionally inactive and active states. HATs and HDACs have opposing actions to push the equilibrium one way or the other. Histone acetylation (by HATs) generally allows for TF binding and gene expression while histone deacetylation (by HDACs) represses transcription. Adapted from and .
Paper: The Role of Histone Acetylation in Cocaine-Induced Neural Plasticity and Behavior. George A Rogge, et al. Neuropsychopharmacology. 2013 Jan;38(1):94-110. PMC3521972, Figure 1
Pathway figure: Cocaine causes transcription-dependent neuroplasticity in the reward pathway
